Ivermectin
Haemonchus contortus, Comparative Toxicogenomics Database, MeSH D007559

Interactions in context:
- DYF-7 protein results in increased susceptibility to Ivermectin (PMID 25224687)
